MNXR111073: p-coumaroyl-CoA:caffeoyl-CoA 3-hydroxylase

Reaction: (E)-4-coumaroyl-CoA = (E)-caffeoyl-CoA
Not balanced or not checked.
EC numbers: 1.14.13.-

The same reaction in each source database:
- KEGG R07436 (p-coumaroyl-CoA:caffeoyl-CoA 3-hydroxylase): p-Coumaroyl-CoA <=> Caffeoyl-CoA
- ModelSEED rxn05139 (p-coumaroyl-CoA:caffeoyl-CoA 3-hydroxylase; R07436): 4-Coumaroyl-CoA = Caffeoyl-CoA
